Organism: Xanthobacter versatilis

Sub-pathway: malonyl-CoA from acetyl-CoA
Step 1 of 1: Acetyl-coenzyme A carboxylase carboxyl transferase subunit alpha, gene accA (Xaut_0509), UniProt A7ICM4, EC 2.1.3.15
  N(6)-carboxybiotinyl-L-lysyl-[protein] + acetyl-CoA = N(6)-biotinyl-L-lysyl-[protein] + malonyl-CoA [RHEA:54728]
  Location: Cytoplasm
  Function: Component of the acetyl coenzyme A carboxylase (ACC) complex. First, biotin carboxylase catalyzes the carboxylation of biotin on its carrier protein (BCCP) and then the CO(2) group is transferred by the carboxyltransferase to acetyl-CoA to form malonyl-CoA.
  Evidence for the pathway: by sequence model
Step 1 of 1: Acetyl-coenzyme A carboxylase carboxyl transferase subunit beta, gene accD (Xaut_1696), UniProt A7IFZ8, EC 2.1.3.15
  N(6)-carboxybiotinyl-L-lysyl-[protein] + acetyl-CoA = N(6)-biotinyl-L-lysyl-[protein] + malonyl-CoA [RHEA:54728]
  Location: Cytoplasm
  Evidence for the pathway: by sequence model

Pathway: malonyl-CoA biosynthesis (lipid metabolism) in Xanthobacter versatilis.
